UDP-N-acetylglucosamine transferase subunit ALG14 (ALG14, YBR070C, UniProt P38242); also called Asparagine-linked glycosylation protein 14

Organism: Saccharomyces cerevisiae S288C
General function: dolichol-linked oligosaccharide biosynthetic process
Specific function: Involved in protein N-glycosylation. Essential for the second step of the dolichol-linked oligosaccharide pathway. Anchors the catalytic subunit ALG13 to the ER.

Metabolites:
Uridine diphosphate-N-acetylglucosamine; Uridine 5'-diphosphate; hydron; (N-Acetylglucosaminyl)2-diphosphodolichol; N-acetyl-α-D-glucosaminyl-diphosphodolichol

Gene Ontology:
Function: dolichol-linked oligosaccharide biosynthetic process; nuclear membrane; integral component of endoplasmic reticulum membrane; intrinsic component of endoplasmic reticulum membrane; nuclear outer membrane-endoplasmic reticulum membrane network; UDP-N-acetylglucosamine transferase complex; protein anchor